One subsystem of iHN637, a genome-scale metabolic model of Clostridium ljungdahlii DSM 13528: 16 reactions and 11 genes.

reaction | equation | compartment | EC | gene rule | PMID
Phosphoglucosamine mutase | D-Glucosamine 1-phosphate <-> D-Glucosamine 6-phosphate | cytosol | 5.4.2.10 | CLJU_RS19915 | -
Murein D,D-carboxypeptidase (murein5p3p) (periplasm) | H2O + Two linked disacharide pentapeptide and tripeptide murein units (uncrosslinked, middle of chain) -> D-Alanine + Two linked disacharide tetrapeptide and tripeptide murein units (uncrosslinked, middle of chain) | extracellular space | 3.4.16.4 | CLJU_RS05525 or CLJU_RS07045 | -
Murein crosslinking transpeptidase 1B:(A2pm->A2pm) (periplasm) | Two linked disacharide pentapeptide murein units (uncrosslinked, middle of chain) -> D-Alanyl-D-alanine + Two disacharide linked murein units, pentapeptide corsslinked tripeptide (A2pm->A2pm) (middle of chain) | extracellular space | - | CLJU_RS16730 | -
Murein polymerizing transglycosylase 2 (three linked units) | Two linked disacharide pentapeptide murein units (uncrosslinked, middle of chain) + Undecaprenyl-diphospho-N-acetylmuramoyl-(N-acetylglucosamine)-L-ala-D-glu-meso-2,6-diaminopimeloyl-D-ala-D-ala -> H+ + Three linked disacharide pentapeptide murein units (uncrosslinked, middle of chain) + Undecaprenyl diphosphate | extracellular space | - | CLJU_RS16730 | -
Murein crosslinking transpeptidase 1A:(A2pm->D-ala) (periplasm) | Three linked disacharide pentapeptide murein units (uncrosslinked, middle of chain) -> 2 D-Alanine + Three disacharide linked murein units (pentapeptide crosslinked tetrapeptide (A2pm->D-ala) tetrapeptide corsslinked tetrapeptide (A2pm->D-ala)) (middle of chain) | extracellular space | - | CLJU_RS03570 or CLJU_RS16730 | -
Murein D,D-carboxypeptidase (murein5px4px4p) (periplasm) | H2O + Three disacharide linked murein units (pentapeptide crosslinked tetrapeptide (A2pm->D-ala) tetrapeptide corsslinked tetrapeptide (A2pm->D-ala)) (middle of chain) -> D-Alanine + Three disacharide linked murein units (tetrapeptide crosslinked tetrapeptide (A2pm->D-ala) & tetrapeptide corsslinked tetrapeptide (A2pm->D-ala)) (middle of chain) | extracellular space | 3.4.16.4 | CLJU_RS05525 or CLJU_RS07045 | -
Undecaprenyl-diphosphatase (periplasm) | H2O + Undecaprenyl diphosphate -> H+ + Phosphate + Undecaprenyl phosphate | extracellular space | - | CLJU_RS07805 or CLJU_RS03055 | -
Undecaprenyl phosphate transport (external to cytoplasm) | Undecaprenyl phosphate [extracellular space] -> Undecaprenyl phosphate [cytosol] | several | - | - | -
Phospho-N-acetylmuramoyl-pentapeptide-transferase (meso-2,6-diaminopimelate) | Undecaprenyl phosphate + UDP-N-acetylmuramoyl-L-alanyl-D-glutamyl-meso-2,6-diaminopimeloyl-D-alanyl-D-alanine -> Undecaprenyl-diphospho-N-acetylmuramoyl-L-alanyl-D-glutamyl-meso-2,6-diaminopimeloyl-D-alanyl-D-alanine + UMP | cytosol | 2.7.8.13 | CLJU_RS05200 | -
UDP-N-acetylglucosamine-N-acetylmuramyl-(pentapeptide)pyrophosphoryl-undecaprenol N-acetylglucosamine transferase | UDP-N-acetyl-D-glucosamine + Undecaprenyl-diphospho-N-acetylmuramoyl-L-alanyl-D-glutamyl-meso-2,6-diaminopimeloyl-D-alanyl-D-alanine -> H+ + Undecaprenyl-diphospho-N-acetylmuramoyl-(N-acetylglucosamine)-L-ala-D-glu-meso-2,6-diaminopimeloyl-D-ala-D-ala + UDP | cytosol | 2.4.1.227 | CLJU_RS01055 or CLJU_RS04600 | -
PBP substrate translocator | Undecaprenyl-diphospho-N-acetylmuramoyl-(N-acetylglucosamine)-L-ala-D-glu-meso-2,6-diaminopimeloyl-D-ala-D-ala [cytosol] <-> Undecaprenyl-diphospho-N-acetylmuramoyl-(N-acetylglucosamine)-L-ala-D-glu-meso-2,6-diaminopimeloyl-D-ala-D-ala [extracellular space] | several | - | CLJU_RS05215 | -
Murein polymerizing transglycosylase | 2 Undecaprenyl-diphospho-N-acetylmuramoyl-(N-acetylglucosamine)-L-ala-D-glu-meso-2,6-diaminopimeloyl-D-ala-D-ala -> 2 H+ + Two linked disacharide pentapeptide murein units (uncrosslinked, middle of chain) + 2 Undecaprenyl diphosphate | extracellular space | - | CLJU_RS16730 | -
Murein crosslinking transpeptidase 1A:(A2pm->D-ala) (periplasm) | Two linked disacharide pentapeptide murein units (uncrosslinked, middle of chain) -> D-Alanine + Two disacharide linked murein units, pentapeptide crosslinked tetrapeptide (A2pm->D-ala) (middle of chain) | extracellular space | - | CLJU_RS03570 or CLJU_RS16730 | -
Murein D,D-carboxypeptidase (murein5px4p) (periplasm) | H2O + Two disacharide linked murein units, pentapeptide crosslinked tetrapeptide (A2pm->D-ala) (middle of chain) -> D-Alanine + Two disacharide linked murein units, tetrapeptide corsslinked tetrapeptide (A2pm->D-ala) (middle of chain) | extracellular space | 3.4.16.4 | CLJU_RS05525 or CLJU_RS07045 | -
Murein D,D-carboxypeptidase (murein5p5p) (periplasm) | H2O + Two linked disacharide pentapeptide murein units (uncrosslinked, middle of chain) -> D-Alanine + Two linked disacharide pentapeptide and tetrapeptide murein units (uncrosslinked, middle of chain) | extracellular space | 3.4.16.4 | CLJU_RS05525 or CLJU_RS07045 | -
Murein D,D-carboxypeptidase (murein5p4p) (periplasm) | H2O + Two linked disacharide pentapeptide and tetrapeptide murein units (uncrosslinked, middle of chain) -> D-Alanine + Two linked disacharide tetrapeptide murein units (uncrosslinked, middle of chain) | extracellular space | 3.4.16.4 | CLJU_RS05525 or CLJU_RS07045 | -

Genes: CLJU_RS16730, CLJU_RS03570, CLJU_RS05525, CLJU_RS07045, CLJU_RS05200, CLJU_RS19915, CLJU_RS05215, CLJU_RS01055, CLJU_RS04600, CLJU_RS07805, CLJU_RS03055

Subsystem: Cell Envelope Biosynthesis